Carotenoid metabolic pathway in citrus
Regulation of carotenoid accumulation and the expression of carotenoid metabolic genes in citrus juice sacs in vitro. Lancui Zhang, et al. J Exp Bot. 2012 Jan;63(2):871-886. PMC3254687, F1

Carotenoid metabolic pathway in citrus. GGPP, geranylgeranyl diphosphate. The expression of CitPSY, CitPDS, CitZDS, CitLCYb1, CitLCYb2, CitHYb, CitZEP, CitNCED2, and CitNCED3 was analysed by real-time PCR.

Automatic matches of the figure's words to Homo sapiens gene names (unchecked): GAST
